coenzyme ferredoxin 420-6 (cpd15871) in ModelSEED biochemistry

formula C49H56N9O30P, charge -8, mass 1281.0

BiGG f420_6

Formed in:
- L-Glutamate + GTP + coenzyme ferredoxin 420-5 <=> Phosphate + GDP + H+ + coenzyme ferredoxin 420-6 (rxn10530)
Consumed in:
- L-Glutamate + GTP + coenzyme ferredoxin 420-6 <=> Phosphate + GDP + H+ + coenzyme ferredoxin 420-7 (rxn10531)